Ortholog: N,N'-diacetylchitobiose phosphorylase
KEGG ortholog K18675
Symbol: chbP
EC: 2.4.1.280

Reactions catalysed
Chitobiose + Orthophosphate <=> N-Acetyl-D-glucosamine + N-Acetyl-alpha-D-glucosamine 1-phosphate (R09942)

Pathways
Amino sugar and nucleotide sugar metabolism (map00520)
Metabolic pathways (map01100)

Functional classification
Enzymes > 2. Transferases > 2.4  Glycosyltransferases > 2.4.1  Hexosyltransferases > 2.4.1.280  N,N'-diacetylchitobiose phosphorylase

Cross-references
COG: COG3459
GO: 0052756
CAZy: GH94

References
Park JK et al. Chitin catabolism in the marine bacterium Vibrio furnissii. Identification, molecular cloning, and characterization of A N, N'-diacetylchitobiose phosphorylase. J Biol Chem 275:33077-83 (2000) PMID:10913116
